Pathway figure: Current and Emerging Medical Therapies in Pituitary Tumors
Paper: Current and Emerging Medical Therapies in Pituitary Tumors. Nicolas Sahakian, et al. J Clin Med. 2022 Feb;11(4):955. PMC8877616, F1
Automatic matches of the figure's words to Homo sapiens gene names (unchecked): TGFBI, SMAD3, SMAD4, SMAD2, DRD2, PRL, MTOR, EGFR
Automatic matches of the figure's words to Mus musculus gene names (unchecked): Tgfbi, Tgfbr2, Smad3, Smad4, Smad2, Drd2, Prl, Mtor, Egfr

Caption: Schematic representation of the main molecular mechanism by which medical therapies (DA and other) act in prolactinoma and signaling pathway involved in the response to dopamine agonist therapy or medical treatment in prolactin-secreting pituitary tumor. For the sake of clarity, major signaling pathways are simplified, and readers can refer to the manuscript for more details. On the right side of the cell, optional therapies and the ones that are in development are represented. The question mark means a possible effect supported by in vitro experiments.
